Kinetic measurements of one enzymatic reaction
Homo sapiens: kynurenine---oxoglutarate transaminase (EC 2.6.1.7), AADAT (Q8N5Z0). Source: Substrate specificity and structure of human aminoadipate aminotransferase/kynurenine aminotransferase II (PMID 18620547).
  - forward direction; cofactor Pyridoxal phosphate; rate law Michaelis-Menten; recombinant; pH 7.4, 37 °C; Km(2-Oxohexanoate) 0.0015 ± 0.0001 M, concentration(2-Oxohexanoate) 0.00047 to 0.06 M, concentration(unknown compound) 0.04 mg/ml, concentration(L-Kynurenine) 0.01 M, kcat 4.828 ± 0.135 s^-1, concentration(Pyridoxal phosphate) 4e-05 M, kcat/Km(2-Oxohexanoate) 3133 M^-1 s^-1

Reaction: 2-Oxohexanoate + L-Kynurenine <-> Unknown + 4-(2-Aminophenyl)-2,4-dioxobutanoate (SABIO-RK)